# Lumiracoxib Action Pathway (SMP0000699, PW000676)

Organism: Homo sapiens
Category: Metabolite Pathway / Drug Action

## Description
Lumiracoxib (also named Prexige) is a nonsteroidal anti-inflammatory drug (NSAID). It can be used as the mediators of certain kinds of intraocular inflammation. Lumiracoxib can block prostaglandin synthesis by the action of inhibition of prostaglandin G/H synthase 1 and 2. Prostaglandin G/H synthase 1 and 2 catalyze the arachidonic acid to prostaglandin G2, and also catalyze prostaglandin G2 to prostaglandin H2 in the metabolism pathway.

## Reactions
1. PC(14:0/20:4(5Z,8Z,11Z,14Z)) + Water <=> LysoPC(14:0/0:0) + Arachidonic acid; enzyme: Cytosolic phospholipase A2 beta (PLA2G4B); EC 3.1.1.4; in Cytoplasm
2. Arachidonic acid + Oxygen + NADPH => Water + NADP + 20-Hydroxyeicosatetraenoic acid; enzyme: Leukotriene-B(4) omega-hydroxylase 2 (CYP4F3); in Endoplasmic Reticulum
3. Oxygen + Arachidonic acid => 12(S)-HPETE; enzyme: Arachidonate 12-lipoxygenase, 12S-type (ALOX12); in Cytoplasm
4. 12(S)-HPETE => 12(S)-HETE; spontaneous; in Endoplasmic Reticulum
5. 12(S)-HPETE => 12-KETE; spontaneous; in Endoplasmic Reticulum
6. Oxygen + Arachidonic acid => 15(S)-HPETE; enzyme: Arachidonate 15-lipoxygenase (ALOX15); in Cytoplasm
7. 15(S)-HPETE => 5,6-Epoxytetraene; spontaneous; in Endoplasmic Reticulum
8. 5,6-Epoxytetraene => Leukotriene A4; spontaneous; in Endoplasmic Reticulum
9. Water + Leukotriene A4 => Leukotriene B4; enzyme: Leukotriene A-4 hydrolase (LTA4H); EC 3.3.2.6; in Cytoplasm
10. Oxygen + NADPH + Leukotriene B4 => Water + 20-Hydroxy-leukotriene B4 + NADP; enzyme: Leukotriene-B(4) omega-hydroxylase 1 (CYP4F2); in Endoplasmic Reticulum Membrane
11. 20-Hydroxy-leukotriene B4 => 20-Carboxy-leukotriene B4; spontaneous; in Endoplasmic Reticulum
12. Leukotriene B4 => 12-Keto-leukotriene B4; spontaneous; in Endoplasmic Reticulum Membrane
13. Leukotriene A4 + Glutathione => Leukotriene C4; enzyme: Leukotriene C4 synthase (LTC4S); EC 4.4.1.20; in Endoplasmic Reticulum Membrane
14. Water + Leukotriene C4 => Leukotriene D4 + L-Glutamic acid; enzyme: Gamma-glutamyltranspeptidase 1 (GGT1); in Cytoplasm
15. 15(S)-HPETE + 2 Glutathione => Water + Oxidized glutathione + 15(S)-HETE; enzyme: Glutathione peroxidase 1 (GPX1); EC 1.11.1.9; in Cytoplasm
16. 15(S)-HPETE + Oxygen => Water + 15H-11,12-EETA; enzyme: Cytochrome P450 2C8 (CYP2C8); EC 1.14.14.1; in Endoplasmic Reticulum Membrane
17. Oxygen + 15H-11,12-EETA => Water + 11,12,15-THETA; enzyme: Cytochrome P450 2C8 (CYP2C8); EC 1.14.14.1; in Endoplasmic Reticulum Membrane
18. 15(S)-HPETE + Oxygen => Water + 11H-14,15-EETA; enzyme: Cytochrome P450 2C8 (CYP2C8); EC 1.14.14.1; in Endoplasmic Reticulum Membrane
19. Oxygen + 11H-14,15-EETA => Water + 11,14,15-THETA; enzyme: Cytochrome P450 2C8 (CYP2C8); EC 1.14.14.1; in Endoplasmic Reticulum Membrane
20. Oxygen + Arachidonic acid => 8(S)-HPETE; enzyme: Arachidonate 15-lipoxygenase B (ALOX15B); in Cytoplasm
21. 8(S)-HPETE => 8-HETE; spontaneous; in Endoplasmic Reticulum
22. Arachidonic acid + Oxygen => Water + 20-Hydroxyeicosatetraenoic acid; enzyme: Cytochrome P450 4F8 (CYP4F8) in Endoplasmic Reticulum, Cytochrome P450 2U1 (CYP2U1), Cytochrome P450 4A11 (CYP4A11); EC 1.14.15.3; in Endoplasmic Reticulum Membrane
23. Arachidonic acid => 8-Isoprostane; spontaneous; in Endoplasmic Reticulum
24. 8-Isoprostane => 2,3-Dinor-8iso prostaglandin F1α; spontaneous; in Endoplasmic Reticulum
25. 8-Isoprostane => 2,3-Dinor-8iso prostaglandin F2α; spontaneous; in Endoplasmic Reticulum
26. Oxygen + Arachidonic acid => Water + 5,6-Epoxy-8,11,14-eicosatrienoic acid; enzyme: Cytochrome P450 2B6 (CYP2B6); EC 1.14.13.-; in Endoplasmic Reticulum Membrane
27. Water + 5,6-Epoxy-8,11,14-eicosatrienoic acid => 5,6-DHET; enzyme: Epoxide hydratase 2 (EPHX2); in Cytoplasm
28. Oxygen + Arachidonic acid => Water + 8,9-Epoxyeicosatrienoic acid; enzyme: Cytochrome P450 2B6 (CYP2B6); EC 1.14.13.-; in Endoplasmic Reticulum Membrane
29. Water + 8,9-Epoxyeicosatrienoic acid => 8,9-DiHETrE; enzyme: Epoxide hydratase 2 (EPHX2); in Cytoplasm
30. Oxygen + Arachidonic acid => Water + 5-HPETE; enzyme: Arachidonate 5-lipoxygenase (ALOX5); EC 1.13.11.34; in Cytoplasm
31. 5-HPETE + 2 Glutathione => 5-HETE + Water + Oxidized glutathione; enzyme: Glutathione peroxidase 1 (GPX1); EC 1.11.1.9; in Cytoplasm
32. 5-HETE => 5-KETE; spontaneous; in Endoplasmic Reticulum
33. Oxygen + 5-HPETE => Water + Leukotriene A4; enzyme: Arachidonate 5-lipoxygenase (ALOX5); EC 1.13.11.34; in Cytoplasm
34. Oxygen + Arachidonic acid => 19(S)-HETE + Water; enzyme: Cytochrome P450 2U1 (CYP2U1), Cytochrome P450 2J2 (CYP2J2), Cytochrome P450 2E1 (CYP2E1); in Endoplasmic Reticulum Membrane
35. Oxygen + Arachidonic acid => 12(R)-HPETE; enzyme: Arachidonate 12-lipoxygenase, 12R-type (ALOX12B); EC 1.13.11.-; in Endoplasmic Reticulum Membrane
36. 12(R)-HPETE => 12(R)-HETE; spontaneous; in Endoplasmic Reticulum
37. Oxygen + Arachidonic acid => Water + 11,12-Epoxyeicosatrienoic acid; enzyme: Cytochrome P450 2B6 (CYP2B6); EC 1.14.13.-; in Endoplasmic Reticulum Membrane
38. 11,12-Epoxyeicosatrienoic acid + Water => 11,12-DiHETrE; enzyme: Epoxide hydratase 2 (EPHX2); in Cytoplasm
39. Oxygen + Arachidonic acid => Water + 16(R)-HETE; enzyme: Cytochrome P450 2C8 (CYP2C8); EC 1.14.14.1; in Endoplasmic Reticulum Membrane
40. Oxygen + Arachidonic acid => Water + 14,15-Epoxy-5,8,11-eicosatrienoic acid; enzyme: Cytochrome P450 2B6 (CYP2B6); EC 1.14.13.-; in Endoplasmic Reticulum Membrane
41. 14,15-Epoxy-5,8,11-eicosatrienoic acid + Water => 14,15-DiHETrE; enzyme: Epoxide hydratase 2 (EPHX2); in Cytoplasm
42. 2 Oxygen + Arachidonic acid => Prostaglandin G2; enzyme: Prostaglandin G/H synthase 2 (PTGS2), Prostaglandin G/H synthase 1 (PTGS1); EC 1.14.99.1; in Endoplasmic Reticulum Membrane
43. Prostaglandin G2 => Water + Prostaglandin H2; enzyme: Prostaglandin G/H synthase 2 (PTGS2), Prostaglandin G/H synthase 1 (PTGS1); EC 1.14.99.1; in Endoplasmic Reticulum Membrane
44. Prostaglandin H2 => Thromboxane A2; enzyme: Thromboxane-A synthase (TBXAS1); EC 5.3.99.5; in Endoplasmic Reticulum Membrane
45. Thromboxane A2 => Thromboxane B2; spontaneous; in Endoplasmic Reticulum
46. Thromboxane B2 => 11-Dehydro-thromboxane B2; spontaneous; in Endoplasmic Reticulum
47. Prostaglandin H2 => Prostaglandin I2; enzyme: Prostacyclin synthase (PTGIS); EC 5.3.99.4; in Endoplasmic Reticulum Membrane
48. Prostaglandin I2 => 6-Keto-prostaglandin F1a; spontaneous; in Endoplasmic Reticulum
49. 6-Keto-prostaglandin F1a => 6-Ketoprostaglandin E1; spontaneous; in Endoplasmic Reticulum
50. Prostaglandin H2 => Prostaglandin E2; enzyme: Prostaglandin E synthase (PTGES); EC 5.3.99.3; in Endoplasmic Reticulum Membrane
51. Prostaglandin E2 + NADPH => Prostaglandin F2a + NADP; enzyme: Carbonyl reductase [NADPH] 1 (CBR1); in Cytoplasm
52. Prostaglandin E2 => Prostaglandin A2; spontaneous; in Endoplasmic Reticulum
53. Prostaglandin A2 => Prostaglandin-c2; spontaneous; in Endoplasmic Reticulum
54. Prostaglandin-c2 => Prostaglandin B2; spontaneous; in Endoplasmic Reticulum
55. Prostaglandin H2 => Prostaglandin D2; enzyme: Prostaglandin-H2 D-isomerase (PTGDS); EC 5.3.99.2; in Cytoplasm
56. Prostaglandin D2 => Prostaglandin J2; spontaneous; in Endoplasmic Reticulum
57. Prostaglandin J2 => δ-12-Prostaglandin J2; spontaneous; in Endoplasmic Reticulum
58. δ-12-Prostaglandin J2 => 15-Deoxy-d-12,14-PGJ2; spontaneous; in Endoplasmic Reticulum
59. Prostaglandin D2 + NADPH => 11-Epi-PGF2a + NADP; enzyme: Aldo-keto reductase family 1 member C3 (AKR1C3); in Cytoplasm
60. Prostaglandin H2 => Prostaglandin F2a; enzyme: Prostamide/prostaglandin F synthase (PRXL2B); EC 1.11.1.20; in Cytoplasm

## Regulation
Inhibition (-): Prostaglandin G/H synthase 2 (PTGS2) [Endoplasmic Reticulum]; Lumiracoxib [Cytosol]; Lumiracoxib inhibition of Prostaglandin G/H synthase 2

## Linked pathways
Lumiracoxib inhibition of Prostaglandin G/H synthase 2

## Proteins
Cytochrome P450 4A11 (CYP4A11, Q02928); Aldo-keto reductase family 1 member C3 (AKR1C3, P42330); Leukotriene C4 synthase (LTC4S, Q16873); Glutathione peroxidase 1 (GPX1, P07203); Cytochrome P450 2U1 (CYP2U1, Q7Z449); Cytochrome P450 2E1 (CYP2E1, P05181); Cytochrome P450 2B6 (CYP2B6, P20813); Cytochrome P450 4F8 (CYP4F8, P98187); Cytochrome P450 2J2 (CYP2J2, P51589); Cytochrome P450 2C8 (CYP2C8, P10632); Prostaglandin-H2 D-isomerase (PTGDS, P41222); Thromboxane-A synthase (TBXAS1, P24557); Prostaglandin E synthase (PTGES, O14684); Carbonyl reductase [NADPH] 1 (CBR1, P16152); Cytosolic phospholipase A2 beta (PLA2G4B, P0C869); Prostacyclin synthase (PTGIS, Q16647); Bifunctional epoxide hydrolase 2 (EPHX2, P34913); Gamma-glutamyltranspeptidase 1 (GGT1, P19440); Leukotriene-B(4) omega-hydroxylase 2 (CYP4F3, Q08477); Leukotriene-B(4) omega-hydroxylase 1 (CYP4F2, P78329); Leukotriene A-4 hydrolase (LTA4H, P09960); Prostamide/prostaglandin F synthase (PRXL2B, Q8TBF2); Arachidonate 15-lipoxygenase (ALOX15, P16050); Arachidonate 12-lipoxygenase, 12S-type (ALOX12, P18054); Arachidonate 15-lipoxygenase B (ALOX15B, O15296); Prostaglandin G/H synthase 1 (PTGS1, P23219); Prostaglandin G/H synthase 2 (PTGS2, P35354); Arachidonate 5-lipoxygenase (ALOX5, P09917); Arachidonate 12-lipoxygenase, 12R-type (ALOX12B, O75342)

## Metabolites
11,12,15-THETA; 11,12-DiHETrE; 11,12-Epoxyeicosatrienoic acid; 11,14,15-THETA; 11-Dehydro-thromboxane B2; 11-Epi-PGF2a; 11H-14,15-EETA; 12(R)-HETE; 12(R)-HPETE; 12(S)-HETE; 12(S)-HPETE; 12-KETE; 12-Keto-leukotriene B4; 14,15-DiHETrE; 14,15-Epoxy-5,8,11-eicosatrienoic acid; 15(S)-HETE; 15(S)-HPETE; 15-Deoxy-d-12,14-PGJ2; 15H-11,12-EETA; 16(R)-HETE; 19(S)-HETE; 2,3-Dinor-8iso prostaglandin F1α; 2,3-Dinor-8iso prostaglandin F2α; 20-Carboxy-leukotriene B4; 20-Hydroxy-leukotriene B4; 20-Hydroxyeicosatetraenoic acid; 5,6-DHET; 5,6-Epoxy-8,11,14-eicosatrienoic acid; 5,6-Epoxytetraene; 5-HETE; 5-HPETE; 5-KETE; 6-Keto-prostaglandin F1a; 6-Ketoprostaglandin E1; 8(S)-HPETE; 8,9-DiHETrE; 8,9-Epoxyeicosatrienoic acid; 8-HETE; 8-Isoprostane; Arachidonic acid; Glutathione; L-Glutamic acid; Leukotriene A4; Leukotriene B4; Leukotriene C4; Leukotriene D4; Lumiracoxib; LysoPC(14:0/0:0); NADP; NADPH; Oxidized glutathione; Oxygen; PC(14:0/20:4(5Z,8Z,11Z,14Z)); Prostaglandin A2; Prostaglandin B2; Prostaglandin D2; Prostaglandin E2; Prostaglandin F2a; Prostaglandin G2; Prostaglandin H2; Prostaglandin I2; Prostaglandin J2; Prostaglandin-c2; Thromboxane A2; Thromboxane B2; Water; δ-12-Prostaglandin J2

## References
PMID 16614756, PMID 8181472, PMID 8473346, PMID 1380156, PMID 10492403, PMID 10860554, PMID 10833273, PMID 3654641, PMID 2821541, PMID 7628486, PMID 8052639, PMID 7937884, PMID 8626689, PMID 2904146, PMID 2907498, PMID 2563599, PMID 10220143, PMID 12496980, PMID 3658677, PMID 8185632, PMID 11281454